Reaction: Oxidized DHOD + H2O2 = Reduced DHOD + O2
Not balanced or not checked.

The same reaction in each source database:
- SABIO-RK: O2 + Reduced DHOD = H2O2 + Oxidized DHOD

Names: dihydroorotate dehydrogenase (quinone)
EC numbers: 1.3.5.2 (dihydroorotate dehydrogenase (quinone))
Source identifiers: SABIO-RK 15969
MetaNetX MNXR195325
